Organism: Homo sapiens
Source: DisGeNet, disease

Members (4):
- FOXG1, GLI3, KIF7, SUFU

Category: Acrocallosal Syndrome